Pathway figure: Stimuli and factors involved in yeast chronological aging
Paper: The sweet taste of death: glucose triggers apoptosis during yeast chronological aging. Christoph Ruckenstuhl, et al. Aging (Albany NY). 2010 Oct;2(10):643-649. PMC2993794, Figure 1
Candidate Homo sapiens genes, from OCR of the figure and alias matching: TH, ENDOG, HTRA2

Caption: The process of chronological aging ultimately relies on a cell's decision to stall or promote its growth in a given scenario. If growth is inhibited, for instance due to low nutrient availability (caloric restriction), the cell enters a state of low metabolic activity (quiescence), thus arresting the aging process (antiaging). If nutrients are available the cell activates growth progression, elevates metabolic rates, promotes its reproduction and progressively ages (non-quiescence or senescence), eventually culminating in its demise (proaging).Consequently, glucose availability has a major impact on longevity, specifically via the Tor-Sch9p and Ras2-PKA pathways, which require the serine-threonine kinase Rim15p and the transcription factors Gis1p, Msn2p and Msn4p to regulate expression of stress response genes. While longevity is promoted upon low glucose availability (↓glucose → ↓Tor/Sch9p/Ras2 → ↑stress response), it is shortened when glucose availability is high (↑glucose → ↑Tor/Sch9p/Ras2 → ↓stress response). Stress response is also regulated via other factors like the transcription factor Yap1p or the histone deacetylase Sir2.The Tor1p kinase is also involved in the regulation of autophagy, a self-recycling pathway under nutrient starvation. Upregulation of autophagy may occur via inhibition of the Tor1p kinase (for instance with rapamycin) or elevation of intracellular spermidine levels (by external supplementation or internal regulation mechanisms still to be discerned). Spermidine, which induces autophagy via inhibition of histone acetyl transferases (HATs) and resulting histone hypoacetylation, could also regulate longevity via autophagy-independent alternative pathways. In addition, chronological lifespan is extended by increased availability of branched side chain amino acids (BCAA; leucine, isoleucine and valine) and a rise in synthesis and release of glycerol, which in turn is inhibited by sustained growth signalling (see text).On the other hand, under conditions where chronological aging is promoted ethanol is metabolized to acetate, which acts as a proaging trigger, in part by influencing internal and external pH as well as TOR signaling. Additionally, growth signaling leads to cell cycle progression and replication stress. Chronological aging-induced cell death has been shown to be regulated by a number of mitochondrial, nuclear and cytosolic lethal effectors and might also involve further factors associated with the yeast apoptotic machinery.
